Reaction: UDP-alpha-D-galacturonate (MNXM1092) = UDP (MNXM1102128)
Not balanced or not checked.

The same reaction in each source database:
- ModelSEED: UDPgalacturonate = UDP

Names: UDP-D-galacturonate:1,4-alpha-poly-D-galacturonate 4-alpha-D-galacturonosyltransferase; R04343; UDP galacturonate-polygalacturonate alpha-galacturonosyltransferase; UDP-D-galacturonate:(1->4)-alpha-poly-D-galacturonate 4-alpha-D-galacturonosyltransferase; polygalacturonate 4-alpha-galacturonosyltransferase; uridine diphosphogalacturonate-polygalacturonate alpha-galacturonosyltransferase; 2.4.1.43-RXN.g
EC numbers: 2.4.1.43 (polygalacturonate 4-alpha-galacturonosyltransferase)
Source identifiers: ModelSEED rxn06659, ModelSEED rxn17597
MetaNetX MNXR135319
